Organism: Shigella boydii serotype 4 (strain Sb227)

Sub-pathway: heme O from protoheme
Step 1 of 1: Protoheme IX farnesyltransferase, gene cyoE (SBO_0322), UniProt Q325H3, EC 2.5.1.141
  heme b + (2E,6E)-farnesyl diphosphate + H2O = Fe(II)-heme o + diphosphate [RHEA:28070]
  Location: Cell inner membrane; Multi-pass membrane protein
  Function: Converts heme B (protoheme IX) to heme O by substitution of the vinyl group on carbon 2 of heme B porphyrin ring with a hydroxyethyl farnesyl side group.
  Evidence for the pathway: by sequence model

Pathway: heme O biosynthesis (porphyrin-containing compound metabolism) in Shigella boydii serotype 4 (strain Sb227).
